Pathway figure: BER pathways BER is initiated by a damage specific DNA glycosylase and APE1 that excise the damaged base and incise the arising abasic site, respectively generating a DNA single strand break with a 5'-sugar phosphate
Paper: Base excision repair targets for cancer therapy. Grigory L Dianov. Am J Cancer Res. 2011;1(7):845-851. PMC3196283, F1
Possible Homo sapiens genes, matched automatically to the figure's text: POLB, PCNA, XRCC1, FEN1

Caption: BER pathways BER is initiated by a damage specific DNA glycosylase and APE1 that excise the damaged base and incise the arising abasic site, respectively generating a DNA single strand break with a 5'-sugar phosphate. Pol β removes the 5'-sugar phosphate and also adds one nucleotide into the single-nucleotide gap. Finally, XRCC1-Lig III complex seals the remaining DNA ends. This pathway is commonly referred to as the short patch BER pathway (left branch). However, if the 5'-sugar phosphate is resistant to cleavage by Pol β, then Pol δ/ε adds 2-8 more nucleotides into the repair gap, generating a flap structure that is removed by FEN-1 in a PCNA-dependent manner. Lig I then seals the remaining DNA ends. This pathway is commonly referred to as long patch BER (right branch).
